tRNA charging in Escherichia coli
Subsystem of Feist2007_EcMetabol_flux1 (BioModels MODEL3023609334), a genome-scale metabolic model of Escherichia coli. It holds 2 reactions and 2 genes.

- ATP + tRNA Tyr R + L Tyrosine => AMP + Diphosphate + L Tyrosyl tRNA Tyr in the cytosol. tyrosyl tRNA synthetase (EC 6.1.1.1), encoded by tyrS.
- ATP + tRNA Val R + L Valine => AMP + Diphosphate + L Valyl tRNA Val in the cytosol. Valyl tRNA synthetase (EC 6.1.1.9), encoded by valS.